# 4-hydroxyphenyllactate:NAD+ oxidoreductase
KEGG reaction R03373

## Equation
(R)-3-(3,4-Dihydroxyphenyl)lactate + NAD+ <=> 3-(3,4-Dihydroxyphenyl)pyruvate + NADH + H+

## Compounds
  NAD+ (C00003, C21H28N7O14P2)
  NADH (C00004, C21H29N7O14P2)
  H+ (C00080, H)
  3-(3,4-Dihydroxyphenyl)pyruvate (C04045, C9H8O5)
  (R)-3-(3,4-Dihydroxyphenyl)lactate (C22038, C9H10O5)

## Substrate-product pairs
  NAD+ / NADH (RC00001)
  3-(3,4-Dihydroxyphenyl)pyruvate / (R)-3-(3,4-Dihydroxyphenyl)lactate (RC00031)

## Pathways
  Tyrosine metabolism (map00350)
  Metabolic pathways (map01100)

## Enzymes
  hydroxyphenylpyruvate reductase (EC 1.1.1.237)

## Orthologs
  hydroxyphenylpyruvate reductase (HPPR, K18606)

## Cross-references
  RHEA: 57411
